# Delta14-Steroid
KEGG compound C21919

[Properties]
- Formula: C19H30
- Exact mass: 258.2348
- Mol weight: 258.4415

[Reactions]
- 14alpha-Methylsteroid + 3 [Reduced NADPH---hemoprotein reductase] + 3 Oxygen <=> Delta14-Steroid + Formate + 3 [Oxidized NADPH---hemoprotein reductase] + 4 H2O (R12118, EC 1.14.14.154)
- 14alpha-Formylsteroid + [Reduced NADPH---hemoprotein reductase] + Oxygen <=> Delta14-Steroid + Formate + [Oxidized NADPH---hemoprotein reductase] + H2O (R12121, EC 1.14.14.154)
- 14alpha-Methylsteroid + 6 Reduced ferredoxin + 6 H+ + 3 Oxygen <=> Delta14-Steroid + Formate + 6 Oxidized ferredoxin + 4 H2O (R12317, EC 1.14.15.36)
- 14alpha-Formylsteroid + 2 Reduced ferredoxin + 2 H+ + Oxygen <=> Delta14-Steroid + Formate + 2 Oxidized ferredoxin + H2O (R12322, EC 1.14.15.36)

[Comment]
- Generic compound in reaction hierarchy

[Cross-references]
- PubChem: 376218952
